Regulated entity: H2BU1
Type: protein
Organism: Homo sapiens
Identifier: Q8N257
Protein name: Histone H2B type 3-B

Curated causal relations that act on it:
SLBP (Histone RNA hairpin-binding protein) increases the expression of H2BU1 by translation regulation.
  Evidence (PMID 19155325; Homo sapiens, U2-OS cell): Synthesis of mature histone mRNA requires only a single processing reaction: an endonucleolytic cleavage between a conserved stem-loop and a purine-rich downstream element to form the 3' end. The stem-loop binding protein (SLBP) is required for processing, and following processing, histone mRNA is transported to the cytoplasm, where SLBP participates in translation of the histone mRNA We used radiolabeled probes generated by PCR targeting the open reading frame (ORF) to detect histones H2A, H2B, H3, H4, and H1 and used 7SK snRNA as a loading control (Fig. 2A). The abundance of histone H2A, H2B, H3, and H4 mRNAs is reduced to 37% to 70% of control levels in the SLBP knockdown cells when compared to the C2 control.

MSL acetyltransferase (complex: MSL1, MSL3, KAT8, MSL2) down-regulates the activity of H2BU1 by monoubiquitination at Lys35 (KKRKRGRkESYSIYV).
  Evidence (PMID 21726816; Homo sapiens): MSL1/2 ubiquitylates histone H2B on K 34. Importantly, only mono-ubiquitylation of H2B by MSL1/2 was detected in cells (data not shown), suggesting that MSL1/2, like RNF20/RNF40, was mainly a mono-ubiquitylase under physiological conditions.the MOF-MSL complex functions to promote both H4 K16ac and H2B K34ub. H2B K34ub, in turn, promotes H2B K120ub, H3 K4me3 and K79me2 to facilitate transcription elongation.